ENO1–BACE2-mediated LDLR cleavage promotes liver cancer progression by remodelling cholesterol metabolism
ENO1–BACE2-mediated LDLR cleavage promotes liver cancer progression by remodelling cholesterol metabolism. Zhikun Li, et al. J Mol Cell Biol. 2025 Jan;17(1). PMC12246778, F7

ENO1–BACE2-mediated LDLR cleavage promotes liver cancer progression by remodelling cholesterol metabolism. In liver cancer cells, ENO1 binds to BACE2 and inhibits its lysosomal pathway-dependent protein degradation. ENO1 and BACE2 then promote the cleavage of LDLR, leading to the reduced uptake of extracellular LDL-C. As a negative feedback mechanism, the ENO1–BACE2 axis promotes the accumulation of intracellular cholesterol by upregulating the expression of genes involved in intracellular cholesterol synthesis, ultimately promoting the progression of liver cancer

Possible Homo sapiens genes, matched automatically to the figure's text: ENO1, BACE2, LDLR, HMGCR, SQLE
